MNXR134230: Benzoate,NADH:oxygen oxidoreductase (1,2-hydroxylating,

Reaction: NADH (MNXM10) + benzoate (MNXM217) + O2 (MNXM735438) = CO2 (MNXM13) + catechol (MNXM731896) + NAD(+) (MNXM8)
Not balanced or not checked.
Compounds:
- NADH (MNXM10; chebi:57945), C21H27N7O14P2, charge -2, SMILES NC(=O)C1=CN([C@@H]2O[C@H](COP(=O)([O-])OP(=O)([O-])OC[C@H]3O[C@@H](N4C=NC5=C4N=CN=C5N)[C@H](O)[C@@H]3O)[C@@H](O)[C@H]2O)C=CC1
- benzoate (MNXM217; chebi:16150), C7H5O2, charge -1, SMILES O=C([O-])C1=CC=CC=C1
- O2 (MNXM735438; chebi:15379), O2, charge 0, SMILES O=O
- CO2 (MNXM13; chebi:16526), CO2, charge 0, SMILES O=C=O
- catechol (MNXM731896; chebi:18135), C6H6O2, charge 0, SMILES OC1=CC=CC=C1O
- NAD(+) (MNXM8; chebi:57540), C21H26N7O14P2, charge -1, SMILES NC(=O)C1=CC=C[N+]([C@@H]2O[C@H](COP(=O)([O-])OP(=O)([O-])OC[C@H]3O[C@@H](N4C=NC5=C4N=CN=C5N)[C@H](O)[C@@H]3O)[C@@H](O)[C@H]2O)=C1
EC numbers: 1.14.12.10 (benzoate 1,2-dioxygenase)

The same reaction in each source database:
- ModelSEED rxn00590 (Benzoate,NADH:oxygen oxidoreductase (1,2-hydroxylating,; decarboxylating)): NADH + O2 + Benzoate = NAD + CO2 + Catechol
